Curated chemical-gene interactions, Comparative Toxicogenomics Database (part 9 of 10)
Organism: Rattus norvegicus

- the compound inhibits the reaction [Carbon Tetrachloride results in decreased expression of SMAD7 mRNA] (PMID 31150632)
- the compound inhibits the reaction [Carbon Tetrachloride results in decreased expression of SMARCA2 mRNA] (PMID 31150632)
- the compound inhibits the reaction [Carbon Tetrachloride results in increased expression of SMG8 mRNA] (PMID 31150632)
- the compound inhibits the reaction [Carbon Tetrachloride results in decreased expression of SMIM1 mRNA] (PMID 31150632)
- the compound inhibits the reaction [Carbon Tetrachloride results in decreased expression of SMIM19 mRNA] (PMID 31150632)
- the compound inhibits the reaction [Carbon Tetrachloride results in decreased expression of SMIM22 mRNA] (PMID 31150632)
- the compound inhibits the reaction [Carbon Tetrachloride results in decreased expression of SMIM24 mRNA] (PMID 31150632)
- the compound inhibits the reaction [Carbon Tetrachloride results in decreased expression of SMIM8 mRNA] (PMID 31150632)
- the compound inhibits the reaction [Carbon Tetrachloride results in decreased expression of SMLR1 mRNA] (PMID 31150632)
- the compound inhibits the reaction [Carbon Tetrachloride results in increased expression of SMN1 mRNA] (PMID 31150632)
- the compound inhibits the reaction [Carbon Tetrachloride results in increased expression of SMNDC1 mRNA] (PMID 31150632)
- the compound inhibits the reaction [Carbon Tetrachloride results in decreased expression of SMOC1 mRNA] (PMID 31150632)
- the compound inhibits the reaction [Carbon Tetrachloride results in increased expression of SMOX mRNA] (PMID 31150632)
- the compound inhibits the reaction [Carbon Tetrachloride results in decreased expression of SMPD3 mRNA] (PMID 31150632)
- the compound inhibits the reaction [Carbon Tetrachloride results in increased expression of SMPDL3B mRNA] (PMID 31150632)
- the compound inhibits the reaction [Carbon Tetrachloride results in increased expression of SMS-PS2 mRNA] (PMID 31150632)
- the compound inhibits the reaction [Carbon Tetrachloride results in increased expression of SMYD5 mRNA] (PMID 31150632)
- the compound inhibits the reaction [TGFB1 protein results in increased expression of SNAI1 mRNA] (PMID 31697999)
- the compound inhibits the reaction [Carbon Tetrachloride results in increased expression of SNAPC4 mRNA] (PMID 31150632)
- the compound inhibits the reaction [Carbon Tetrachloride results in decreased expression of SNED1 mRNA] (PMID 31150632)
- the compound inhibits the reaction [Carbon Tetrachloride results in decreased expression of SNRNP25 mRNA] (PMID 31150632)
- the compound inhibits the reaction [Carbon Tetrachloride results in increased expression of SNRPA mRNA] (PMID 31150632)
- the compound inhibits the reaction [Carbon Tetrachloride results in increased expression of SNRPA1 mRNA] (PMID 31150632)
- the compound inhibits the reaction [Carbon Tetrachloride results in increased expression of SNRPD1 mRNA] (PMID 31150632)
- the compound inhibits the reaction [Carbon Tetrachloride results in increased expression of SNX10 mRNA] (PMID 31150632)
- the compound inhibits the reaction [Carbon Tetrachloride results in decreased expression of SNX17 mRNA] (PMID 31150632)
- the compound inhibits the reaction [Carbon Tetrachloride results in decreased expression of SNX21 mRNA] (PMID 31150632)
- the compound inhibits the reaction [Carbon Tetrachloride results in decreased expression of SNX24 mRNA] (PMID 31150632)
- the compound inhibits the reaction [Carbon Tetrachloride results in decreased expression of SNX33 mRNA] (PMID 31150632)
- the compound inhibits the reaction [Carbon Tetrachloride results in increased expression of SNX7 mRNA] (PMID 31150632)
- the compound inhibits the reaction [Carbon Tetrachloride results in increased expression of SOD2 mRNA] (PMID 31150632)
- the compound inhibits the reaction [Carbon Tetrachloride results in decreased expression of SORBS3 mRNA] (PMID 31150632)
- the compound inhibits the reaction [Carbon Tetrachloride results in decreased expression of SORD mRNA] (PMID 31150632)
- the compound inhibits the reaction [Carbon Tetrachloride results in increased expression of SOWAHC mRNA] (PMID 31150632)
- the compound inhibits the reaction [Carbon Tetrachloride results in decreased expression of SOX5 mRNA] (PMID 31150632)
- the compound inhibits the reaction [Carbon Tetrachloride results in decreased expression of SOX6 mRNA] (PMID 31150632)
- the compound inhibits the reaction [Carbon Tetrachloride results in increased expression of SPATA2L mRNA] (PMID 31150632)
- the compound inhibits the reaction [Carbon Tetrachloride results in decreased expression of SPG11 mRNA] (PMID 31150632)
- the compound inhibits the reaction [Carbon Tetrachloride results in decreased expression of SPG21 mRNA] (PMID 31150632)
- the compound inhibits the reaction [Carbon Tetrachloride results in decreased expression of SPIDR mRNA] (PMID 31150632)
- the compound inhibits the reaction [Carbon Tetrachloride results in decreased expression of SPINT2 mRNA] (PMID 31150632)
- the compound inhibits the reaction [Carbon Tetrachloride results in increased expression of SPIRE1 mRNA] (PMID 31150632)
- the compound inhibits the reaction [Carbon Tetrachloride results in increased expression of SPIRE2 mRNA] (PMID 31150632)
- the compound inhibits the reaction [Carbon Tetrachloride results in increased expression of SPRYD3 mRNA] (PMID 31150632)
- the compound inhibits the reaction [Carbon Tetrachloride results in increased expression of SPSB1 mRNA] (PMID 31150632)
- the compound inhibits the reaction [Carbon Tetrachloride results in decreased expression of SPSB4 mRNA] (PMID 31150632)
- the compound inhibits the reaction [Carbon Tetrachloride results in increased expression of SPTAN1 mRNA] (PMID 31150632)
- the compound inhibits the reaction [Carbon Tetrachloride results in decreased expression of SPTBN2 mRNA] (PMID 31150632)
- the compound inhibits the reaction [Carbon Tetrachloride results in increased expression of SPTLC2 mRNA] (PMID 31150632)
- the compound inhibits the reaction [Carbon Tetrachloride results in decreased expression of SPTSSA mRNA] (PMID 31150632)
- the compound inhibits the reaction [Carbon Tetrachloride results in increased expression of SQSTM1 mRNA] (PMID 31150632)
- the compound inhibits the reaction [Carbon Tetrachloride results in decreased expression of SRD5A1 mRNA] (PMID 31150632)
- the compound inhibits the reaction [Carbon Tetrachloride results in increased expression of SRD5A3 mRNA] (PMID 31150632)
- the compound inhibits the reaction [Carbon Tetrachloride results in increased expression of SRFBP1 mRNA] (PMID 31150632)
- the compound inhibits the reaction [Carbon Tetrachloride results in increased expression of SRM mRNA] (PMID 31150632)
- the compound inhibits the reaction [Carbon Tetrachloride results in increased expression of SRMS mRNA] (PMID 31150632)
- the compound inhibits the reaction [Carbon Tetrachloride results in increased expression of SRP68 mRNA] (PMID 31150632)
- the compound inhibits the reaction [Carbon Tetrachloride results in increased expression of SRPK1 mRNA] (PMID 31150632)
- the compound inhibits the reaction [Carbon Tetrachloride results in increased expression of SRPRA mRNA] (PMID 31150632)
- the compound inhibits the reaction [Carbon Tetrachloride results in increased expression of SRSF7 mRNA] (PMID 31150632)
- the compound inhibits the reaction [Carbon Tetrachloride results in increased expression of SRXN1 mRNA] (PMID 31150632)
- the compound inhibits the reaction [Carbon Tetrachloride results in decreased expression of ST3GAL3 mRNA] (PMID 31150632)
- the compound inhibits the reaction [Carbon Tetrachloride results in decreased expression of ST3GAL6 mRNA] (PMID 31150632)
- the compound inhibits the reaction [Carbon Tetrachloride results in increased expression of ST6GALNAC2 mRNA] (PMID 31150632)
- the compound inhibits the reaction [Carbon Tetrachloride results in decreased expression of ST6GALNAC6 mRNA] (PMID 31150632)
- the compound inhibits the reaction [Carbon Tetrachloride results in decreased expression of ST8SIA3 mRNA] (PMID 31150632)
- the compound inhibits the reaction [Carbon Tetrachloride results in decreased expression of STAB2 mRNA] (PMID 31150632)
- the compound inhibits the reaction [Carbon Tetrachloride results in decreased expression of STARD10 mRNA] (PMID 31150632)
- the compound inhibits the reaction [Carbon Tetrachloride results in decreased expression of STARD4 mRNA] (PMID 31150632)
- the compound inhibits the reaction [Carbon Tetrachloride results in decreased expression of STARD5 mRNA] (PMID 31150632)
- the compound inhibits the reaction [Carbon Tetrachloride results in decreased expression of STAT1 mRNA] (PMID 31150632)
- the compound inhibits the reaction [Carbon Tetrachloride results in decreased expression of STAT2 mRNA] (PMID 31150632)
- the compound inhibits the reaction [Carbon Tetrachloride results in increased expression of STC1 mRNA] (PMID 31150632)
- the compound inhibits the reaction [Carbon Tetrachloride results in increased expression of STEAP1 mRNA] (PMID 31150632)
- the compound inhibits the reaction [Carbon Tetrachloride results in increased expression of STEAP2 mRNA] (PMID 31150632)
- the compound inhibits the reaction [Carbon Tetrachloride results in decreased expression of STEAP3 mRNA] (PMID 31150632)
- the compound inhibits the reaction [Carbon Tetrachloride results in decreased expression of STK16 mRNA] (PMID 31150632)
- the compound inhibits the reaction [Carbon Tetrachloride results in increased expression of STK17B mRNA] (PMID 31150632)
- the compound inhibits the reaction [Carbon Tetrachloride results in decreased expression of STMN1 mRNA] (PMID 31150632)
- the compound inhibits the reaction [Carbon Tetrachloride results in increased expression of STRAP mRNA] (PMID 31150632)
- the compound inhibits the reaction [Carbon Tetrachloride results in increased expression of STRN4 mRNA] (PMID 31150632)
- the compound inhibits the reaction [Carbon Tetrachloride results in increased expression of STX18 mRNA] (PMID 31150632)
- the compound inhibits the reaction [Carbon Tetrachloride results in decreased expression of STX2 mRNA] (PMID 31150632)
- the compound inhibits the reaction [Carbon Tetrachloride results in decreased expression of STXBP4 mRNA] (PMID 31150632)
- the compound inhibits the reaction [Carbon Tetrachloride results in decreased expression of SUCLA2 mRNA] (PMID 31150632)
- the compound inhibits the reaction [Carbon Tetrachloride results in decreased expression of SUCLG1 mRNA] (PMID 31150632)
- the compound inhibits the reaction [Carbon Tetrachloride results in decreased expression of SUGCT mRNA] (PMID 31150632)
- the compound inhibits the reaction [Carbon Tetrachloride results in decreased expression of SULF2 mRNA] (PMID 31150632)
- the compound inhibits the reaction [Carbon Tetrachloride results in decreased expression of SULT1A1 mRNA] (PMID 31150632)
- the compound inhibits the reaction [Carbon Tetrachloride results in decreased expression of SULT1B1 mRNA] (PMID 31150632)
- the compound inhibits the reaction [Carbon Tetrachloride results in decreased expression of SULT1C2A mRNA] (PMID 31150632)
- the compound inhibits the reaction [Carbon Tetrachloride results in decreased expression of SULT1C2AL1 mRNA] (PMID 31150632)
- the compound inhibits the reaction [Carbon Tetrachloride results in decreased expression of SULT2A1 mRNA] (PMID 31150632)
- the compound inhibits the reaction [Carbon Tetrachloride results in decreased expression of SULT2A2 mRNA] (PMID 31150632)
- the compound inhibits the reaction [Carbon Tetrachloride results in decreased expression of SULT2A6 mRNA] (PMID 31150632)
- the compound inhibits the reaction [Carbon Tetrachloride results in increased expression of SULT4A1 mRNA] (PMID 31150632)
- the compound inhibits the reaction [Carbon Tetrachloride results in decreased expression of SUOX mRNA] (PMID 31150632)
- the compound inhibits the reaction [Carbon Tetrachloride results in increased expression of SUPT6H mRNA] (PMID 31150632)
- the compound inhibits the reaction [Carbon Tetrachloride results in decreased expression of SUSD4 mRNA] (PMID 31150632)
- the compound inhibits the reaction [Carbon Tetrachloride results in decreased expression of SYDE2 mRNA] (PMID 31150632)
- the compound inhibits the reaction [Carbon Tetrachloride results in decreased expression of SYNGR1 mRNA] (PMID 31150632)
- the compound inhibits the reaction [Carbon Tetrachloride results in increased expression of SYNPO mRNA] (PMID 31150632)
- the compound inhibits the reaction [Carbon Tetrachloride results in decreased expression of SYT3 mRNA] (PMID 31150632)
- the compound inhibits the reaction [Carbon Tetrachloride results in increased expression of TACC2 mRNA] (PMID 31150632)
- the compound inhibits the reaction [Carbon Tetrachloride results in decreased expression of TACO1 mRNA] (PMID 31150632)
- the compound inhibits the reaction [Carbon Tetrachloride results in increased expression of TAF1A mRNA] (PMID 31150632)
- the compound inhibits the reaction [Carbon Tetrachloride results in increased expression of TAF1B mRNA] (PMID 31150632)
- the compound inhibits the reaction [Carbon Tetrachloride results in increased expression of TAF1D mRNA] (PMID 31150632)
- the compound inhibits the reaction [Carbon Tetrachloride results in increased expression of TAF7 mRNA] (PMID 31150632)
- the compound inhibits the reaction [Carbon Tetrachloride results in decreased expression of TAFAZZIN mRNA] (PMID 31150632)
- the compound inhibits the reaction [Carbon Tetrachloride results in decreased expression of TAMM41 mRNA] (PMID 31150632)
- the compound inhibits the reaction [Carbon Tetrachloride results in decreased expression of TAPBPL mRNA] (PMID 31150632)
- the compound inhibits the reaction [Carbon Tetrachloride results in increased expression of TARS1 mRNA] (PMID 31150632)
- the compound inhibits the reaction [Carbon Tetrachloride results in decreased expression of TAS1R1 mRNA] (PMID 31150632)
- the compound inhibits the reaction [Carbon Tetrachloride results in increased expression of TAX1BP3 mRNA] (PMID 31150632)
- the compound inhibits the reaction [Carbon Tetrachloride results in decreased expression of TBC1D10C mRNA] (PMID 31150632)
- the compound inhibits the reaction [Carbon Tetrachloride results in increased expression of TBC1D20 mRNA] (PMID 31150632)
- the compound inhibits the reaction [Carbon Tetrachloride results in decreased expression of TBC1D24 mRNA] (PMID 31150632)
- the compound inhibits the reaction [Carbon Tetrachloride results in decreased expression of TBC1D31 mRNA] (PMID 31150632)
- the compound inhibits the reaction [Carbon Tetrachloride results in decreased expression of TBCK mRNA] (PMID 31150632)
- the compound inhibits the reaction [Carbon Tetrachloride results in increased expression of TBKBP1 mRNA] (PMID 31150632)
- the compound inhibits the reaction [Carbon Tetrachloride results in increased expression of TBL3 mRNA] (PMID 31150632)
- the compound inhibits the reaction [Carbon Tetrachloride results in increased expression of TBRG1 mRNA] (PMID 31150632)
- the compound inhibits the reaction [Carbon Tetrachloride results in increased expression of TBRG4 mRNA] (PMID 31150632)
- the compound inhibits the reaction [Carbon Tetrachloride results in decreased expression of TBX3 mRNA] (PMID 31150632)
- the compound inhibits the reaction [Carbon Tetrachloride results in decreased expression of TCAIM mRNA] (PMID 31150632)
- the compound inhibits the reaction [Carbon Tetrachloride results in decreased expression of TCEA3 mRNA] (PMID 31150632)
- the compound inhibits the reaction [Carbon Tetrachloride results in increased expression of TCOF1 mRNA] (PMID 31150632)
- the compound inhibits the reaction [Carbon Tetrachloride results in increased expression of TCP1-PS1 mRNA] (PMID 31150632)
- the compound inhibits the reaction [Carbon Tetrachloride results in decreased expression of TEAD2 mRNA] (PMID 31150632)
- the compound inhibits the reaction [Carbon Tetrachloride results in decreased expression of TEF mRNA] (PMID 31150632)
- the compound inhibits the reaction [Carbon Tetrachloride results in increased expression of TERF2 mRNA] (PMID 31150632)
- the compound inhibits the reaction [Carbon Tetrachloride results in decreased expression of TERT mRNA] (PMID 31150632)
- the compound inhibits the reaction [Carbon Tetrachloride results in increased expression of TES mRNA] (PMID 31150632)
- the compound inhibits the reaction [Carbon Tetrachloride results in decreased expression of TEX264 mRNA] (PMID 31150632)
- the compound inhibits the reaction [Carbon Tetrachloride results in increased expression of TEX30 mRNA] (PMID 31150632)
- the compound inhibits the reaction [Carbon Tetrachloride results in decreased expression of TF mRNA] (PMID 31150632)
- the compound inhibits the reaction [Carbon Tetrachloride results in increased expression of TFB2M mRNA] (PMID 31150632)
- the compound inhibits the reaction [Carbon Tetrachloride results in increased expression of TFCP2L1 mRNA] (PMID 31150632)
- the compound inhibits the reaction [Carbon Tetrachloride results in increased expression of TFE3 mRNA] (PMID 31150632)
- the compound inhibits the reaction [Carbon Tetrachloride results in increased expression of TFG mRNA] (PMID 31150632)
- the compound inhibits the reaction [TGFB1 protein results in increased expression of ZEB2 mRNA] (PMID 31697999)
- the compound inhibits the reaction [Carbon Tetrachloride results in increased expression of TGIF1 mRNA] (PMID 31150632)
- the compound inhibits the reaction [Carbon Tetrachloride results in increased expression of TGM1 mRNA] (PMID 31150632)
- the compound inhibits the reaction [Carbon Tetrachloride results in decreased expression of TGM2 mRNA] (PMID 31150632)
- the compound inhibits the reaction [Carbon Tetrachloride results in increased expression of THAP4 mRNA] (PMID 31150632)
- the compound inhibits the reaction [Carbon Tetrachloride results in decreased expression of THBS2 mRNA] (PMID 31150632)
- the compound inhibits the reaction [Carbon Tetrachloride results in increased expression of THG1L mRNA] (PMID 31150632)
- the compound inhibits the reaction [Carbon Tetrachloride results in decreased expression of THNSL2 mRNA] (PMID 31150632)
- the compound inhibits the reaction [Carbon Tetrachloride results in decreased expression of TIMELESS mRNA] (PMID 31150632)
- the compound inhibits the reaction [Carbon Tetrachloride results in decreased expression of TIMM44 mRNA] (PMID 31150632)
- the compound inhibits the reaction [Carbon Tetrachloride results in increased expression of TIPARP mRNA] (PMID 31150632)
- the compound inhibits the reaction [Carbon Tetrachloride results in increased expression of TIPRL mRNA] (PMID 31150632)
- the compound inhibits the reaction [Carbon Tetrachloride results in increased expression of TJAP1 mRNA] (PMID 31150632)
- the compound inhibits the reaction [Carbon Tetrachloride results in increased expression of TJP2 mRNA] (PMID 31150632)
- the compound inhibits the reaction [Carbon Tetrachloride results in decreased expression of TK1 mRNA] (PMID 31150632)
- the compound inhibits the reaction [Carbon Tetrachloride results in decreased expression of TLE2 mRNA] (PMID 31150632)
- the compound inhibits the reaction [Carbon Tetrachloride results in decreased expression of TLR3 mRNA] (PMID 31150632)
- the compound inhibits the reaction [Carbon Tetrachloride results in decreased expression of TM2D2 mRNA] (PMID 31150632)
- the compound inhibits the reaction [Carbon Tetrachloride results in decreased expression of TM4SF4 mRNA] (PMID 31150632)
- the compound inhibits the reaction [Carbon Tetrachloride results in increased expression of TMA16 mRNA] (PMID 31150632)
- the compound inhibits the reaction [Carbon Tetrachloride results in increased expression of TMBIM1 mRNA] (PMID 31150632)
- the compound inhibits the reaction [Carbon Tetrachloride results in increased expression of TMCC1 mRNA] (PMID 31150632)
- the compound inhibits the reaction [Carbon Tetrachloride results in decreased expression of TMED4 mRNA] (PMID 31150632)
- the compound inhibits the reaction [Carbon Tetrachloride results in decreased expression of TMEM106C mRNA] (PMID 31150632)
- the compound inhibits the reaction [Carbon Tetrachloride results in increased expression of TMEM11 mRNA] (PMID 31150632)
- the compound inhibits the reaction [Carbon Tetrachloride results in decreased expression of TMEM126B mRNA] (PMID 31150632)
- the compound inhibits the reaction [Carbon Tetrachloride results in decreased expression of TMEM131L mRNA] (PMID 31150632)
- the compound inhibits the reaction [Carbon Tetrachloride results in decreased expression of TMEM135 mRNA] (PMID 31150632)
- the compound inhibits the reaction [Carbon Tetrachloride results in decreased expression of TMEM140 mRNA] (PMID 31150632)
- the compound inhibits the reaction [Carbon Tetrachloride results in decreased expression of TMEM143 mRNA] (PMID 31150632)
- the compound inhibits the reaction [Carbon Tetrachloride results in decreased expression of TMEM14C mRNA] (PMID 31150632)
- the compound inhibits the reaction [Carbon Tetrachloride results in increased expression of TMEM150C mRNA] (PMID 31150632)
- the compound inhibits the reaction [Carbon Tetrachloride results in decreased expression of TMEM160 mRNA] (PMID 31150632)
- the compound inhibits the reaction [Carbon Tetrachloride results in increased expression of TMEM171 mRNA] (PMID 31150632)
- the compound inhibits the reaction [Carbon Tetrachloride results in decreased expression of TMEM176A mRNA] (PMID 31150632)
- the compound inhibits the reaction [Carbon Tetrachloride results in decreased expression of TMEM176B mRNA] (PMID 31150632)
- the compound inhibits the reaction [Carbon Tetrachloride results in decreased expression of TMEM184A mRNA] (PMID 31150632)
- the compound inhibits the reaction [Carbon Tetrachloride results in increased expression of TMEM184B mRNA] (PMID 31150632)
- the compound inhibits the reaction [Carbon Tetrachloride results in increased expression of TMEM185B mRNA] (PMID 31150632)
- the compound inhibits the reaction [Carbon Tetrachloride results in decreased expression of TMEM19 mRNA] (PMID 31150632)
- the compound inhibits the reaction [Carbon Tetrachloride results in decreased expression of TMEM203 mRNA] (PMID 31150632)
- the compound inhibits the reaction [Carbon Tetrachloride results in decreased expression of TMEM218 mRNA] (PMID 31150632)
- the compound inhibits the reaction [Carbon Tetrachloride results in decreased expression of TMEM219 mRNA] (PMID 31150632)
- the compound inhibits the reaction [Carbon Tetrachloride results in decreased expression of TMEM223 mRNA] (PMID 31150632)
- the compound inhibits the reaction [Carbon Tetrachloride results in decreased expression of TMEM242 mRNA] (PMID 31150632)
- the compound inhibits the reaction [Carbon Tetrachloride results in decreased expression of TMEM243 mRNA] (PMID 31150632)
- the compound inhibits the reaction [Carbon Tetrachloride results in decreased expression of TMEM256 mRNA] (PMID 31150632)
- the compound inhibits the reaction [Carbon Tetrachloride results in decreased expression of TMEM267 mRNA] (PMID 31150632)
- the compound inhibits the reaction [Carbon Tetrachloride results in decreased expression of TMEM53 mRNA] (PMID 31150632)
- the compound inhibits the reaction [Carbon Tetrachloride results in increased expression of TMEM62 mRNA] (PMID 31150632)
- the compound inhibits the reaction [Carbon Tetrachloride results in decreased expression of TMEM63B mRNA] (PMID 31150632)
- the compound inhibits the reaction [Carbon Tetrachloride results in decreased expression of TMEM64 mRNA] (PMID 31150632)
- the compound inhibits the reaction [Carbon Tetrachloride results in increased expression of TMEM68 mRNA] (PMID 31150632)
- the compound inhibits the reaction [Carbon Tetrachloride results in decreased expression of TMEM86B mRNA] (PMID 31150632)
- the compound inhibits the reaction [Carbon Tetrachloride results in decreased expression of TMEM9 mRNA] (PMID 31150632)
- the compound inhibits the reaction [Carbon Tetrachloride results in decreased expression of TMLHE mRNA] (PMID 31150632)
- the compound inhibits the reaction [Carbon Tetrachloride results in increased expression of TMOD3 mRNA] (PMID 31150632)
- the compound inhibits the reaction [Carbon Tetrachloride results in decreased expression of TMPRSS6 mRNA] (PMID 31150632)
- the compound inhibits the reaction [Carbon Tetrachloride results in decreased expression of TMT1B mRNA] (PMID 31150632)
- the compound inhibits the reaction [Carbon Tetrachloride results in decreased expression of TMTC4 mRNA] (PMID 31150632)
- the compound inhibits the reaction [Carbon Tetrachloride results in increased expression of TNFAIP1 mRNA] (PMID 31150632)
- the compound inhibits the reaction [Carbon Tetrachloride results in increased expression of TNFAIP6 mRNA] (PMID 31150632)
- the compound inhibits the reaction [Carbon Tetrachloride results in increased expression of TNFRSF10B mRNA] (PMID 31150632)
- the compound inhibits the reaction [Carbon Tetrachloride results in increased expression of TNFRSF12A mRNA] (PMID 31150632)
- the compound inhibits the reaction [Carbon Tetrachloride results in increased expression of TNFRSF21 mRNA] (PMID 31150632)
- the compound inhibits the reaction [Carbon Tetrachloride results in decreased expression of TNFRSF25 mRNA] (PMID 31150632)
- the compound inhibits the reaction [Carbon Tetrachloride results in decreased expression of TNFSF10 mRNA] (PMID 31150632)
- the compound inhibits the reaction [Carbon Tetrachloride results in increased expression of TNN mRNA] (PMID 31150632)
- the compound inhibits the reaction [Carbon Tetrachloride results in increased expression of TNNI2 mRNA] (PMID 31150632)
- the compound inhibits the reaction [Carbon Tetrachloride results in increased expression of TNPO3 mRNA] (PMID 31150632)
- the compound inhibits the reaction [Carbon Tetrachloride results in decreased expression of TOB1 mRNA] (PMID 31150632)
- the compound inhibits the reaction [Carbon Tetrachloride results in increased expression of TOMM40 mRNA] (PMID 31150632)
- the compound inhibits the reaction [Carbon Tetrachloride results in increased expression of TOX3 mRNA] (PMID 31150632)
- the compound inhibits the reaction [Carbon Tetrachloride results in increased expression of TOX4 mRNA] (PMID 31150632)
- the compound inhibits the reaction [Carbon Tetrachloride results in increased expression of TP53 mRNA] (PMID 31150632)
- the compound inhibits the reaction [Carbon Tetrachloride results in decreased expression of TP53I13 mRNA] (PMID 31150632)
- the compound inhibits the reaction [Carbon Tetrachloride results in decreased expression of TP53I3 mRNA] (PMID 31150632)
- the compound inhibits the reaction [Carbon Tetrachloride results in increased expression of TP53INP1 mRNA] (PMID 31150632)
- the compound inhibits the reaction [Carbon Tetrachloride results in decreased expression of TP53INP2 mRNA] (PMID 31150632)
- the compound inhibits the reaction [Carbon Tetrachloride results in increased expression of TP53RK mRNA] (PMID 31150632)
- the compound inhibits the reaction [Carbon Tetrachloride results in decreased expression of TPCN1 mRNA] (PMID 31150632)
- the compound inhibits the reaction [Carbon Tetrachloride results in decreased expression of TPGS2 mRNA] (PMID 31150632)
- the compound inhibits the reaction [Carbon Tetrachloride results in decreased expression of TPI1 mRNA] (PMID 31150632)
- the compound inhibits the reaction [Carbon Tetrachloride results in increased expression of TPM1 mRNA] (PMID 31150632)
- the compound inhibits the reaction [Carbon Tetrachloride results in increased expression of TPM4 mRNA] (PMID 31150632)
- the compound inhibits the reaction [Carbon Tetrachloride results in decreased expression of TPMT mRNA] (PMID 31150632)

Compound: schizandrin B (MeSH C015499)
